Pathway figure: Transforming growth factorB 1 (TGFB1) mediates a signaling pathway in tissue fibrosis
Paper: LncRNAs in TGF-β-Driven Tissue Fibrosis. Patrick Ming-Kuen Tang, et al. Noncoding RNA. 2018 Dec;4(4):26. PMC6315857, F1
Possible Homo sapiens genes, matched automatically to the figure's text: TGFBR1, TRAF6, SMAD3, SMAD2, RHOA, ATR, ATM, SMAD7, SMAD4, MTOR

Caption: Transforming growth factor-β 1 (TGF-β1) mediates a signaling pathway in tissue fibrosis. The latent TGF-β binding proteins (LTBP) complex is cleaved by proteases to release the active TGF-β1 that binds to the extracellular domain of TGF-β receptor type II (TβRII). The activated TβRII then phosphorylates TGF-β receptor type I (TβRI) kinase, thus triggering downstream signaling via either or both of the canonical (Smads-dependent) and noncanonical (Smads-independent) pathways. In the canonical pathway, TβRI phosphorylates Smad2 and Smad3, and then these Smads bind with Smad4 and this complex translocates into the nucleus. Meanwhile, TGF-β1 also activates Smad ubiquitin regulatory factor (Smurf) to degrade Smad7 to further enhance signaling. On the other hand, TGF-β1 can also induce profibrotic responses via a noncanonical pathway in a Smads-independent manner. TGF-β1 activates extracellular signal-regulated kinase (ERK) activation (Ras recruits Raf to the plasma membrane and leads to activation of ERK through mitogen-activated protein kinase (MEK)); c-Jun amino terminal kinase (JNK)/p38 activation JNK and p38 are at the tertiary layer of the mitogen-activated protein kinase (MAPK) pathway, in which they are activated by the MAP kinase kinases (MKKs), MKK4 and MKK3/6, respectively); Rho-like GTPases activation (the Rho-like GTPases include RhoA, Rac, and Cdc42); Phosphoinositide3-kinase/RAC-alpha serine/threonine-protein kinase (PI3K/AKT) activation (AKT is activated via PI3K, which then controls translational responses through mammalian target of rapamycin (mTOR)); induction of reactive oxygen species (ROS) (hypoxia-responsive element activity and hypoxia-inducible factor-1α expression by TGF-β1, then the p53 tumor suppressor can be induced). In addition, crosstalks may occur between TGF-β1/Smad and other pathways during tissue fibrosis.
